Glycan: (Gal)2 (GalNAc)1 (LRha)1 (*)2
KEGG glycan G12866

Properties:
- Composition: (Gal)2 (GalNAc)1 (LRha)1 (*)2

Cross-references:
- GlyTouCan: G33582UT
- JCGGDB: JCGG-STR006181

References:
- MacLean LL et al. Characterization of the antigenic lipopolysaccharide O chain and the capsular polysaccharide produced by Actinobacillus pleuropneumoniae serotype 13. Infect Immun 72:5925-30 (2004) PMID:15385495
